# The 4 TMS TMEM255 or Pfam FAM70 (TMEM255) Family (TC 9.B.200)

Transporter Classification Database family. Class 9: Incompletely Characterized Transport Systems; subclass 9.B: Putative transport proteins. 4 transport systems.

9.B.200.1.1  TMEM255A or Fam70A of 349 aas and 4 TMSs in a 3 + 1 TMS arrangement. Fam70A binds Wnt5a to regulate meiosis and the quality of mouse oocytes (Zhang et al. 2020).
  Example: TMEM255A of Homo sapiens
  Protein: TMEM255A (Q5JRV8) - Transmembrane protein 255A - Homo sapiens (Human)

9.B.200.1.2  TMEM255B of 326 aas and 4 TMSs in a 3 + 1 TMS arrangement. See family description for details.
  Example: TMEM255B of Homo sapiens
  Protein: TMEM255B (Q8WV15) - Transmembrane protein 255B - Homo sapiens (Human) - 4 TMS - Membrane / Multi-pass membrane protein

9.B.200.1.3  Uncharacterized protein of 310 aas and 4 TMSs in a 3 + 1 TMS arrangement.
  Example: UP of Capitella teleta (Polychaete worm)
  Protein: R7UE86 - Uncharacterized protein - Capitella teleta (Polychaete worm) - 3 TMS

9.B.200.1.4  Putative transmembrane protein of 232 aas and 4 TMSs in a 3 + 1 TMS arrangement.
  Example: TMEM255 of Apostichopus japonicus (Japanese sea cucumber)
  Protein: PIK57755.1 - putative transmembrane protein - Apostichopus japonicus - 3 TMS